Data on one enzyme class from the literature (BRENDA) (part 1 of 5)
Reaction: S-adenosyl-L-methionine + protein C-terminal S-farnesyl-L-cysteine = S-adenosyl-L-homocysteine + protein C-terminal S-farnesyl-L-cysteine methyl ester

Clarke, S.; Vogel, J.P.; Deschenes, R.J.; Stock, J. Posttranslational modification of the Ha-ras oncogene protein: evidence for a third class of protein carboxyl methyltransferases [published erratum appears in Proc Natl Acad Sci U S A 1988 Oct;85(20):7556] (1988), Proc. Natl. Acad. Sci. USA, 85, 4643-4647.
Organisms: Rattus norvegicus
Natural substrates and products: S-adenosyl-L-methionine + protein C-terminal S-farnesyl-L-cysteine -> S-adenosyl-L-homocysteine + protein C-terminal S-farnesyl-L-cysteine methyl ester (reversible methylation of ras-proteins may play an important role in the modulation of their signaling properties)
Substrates and products: S-adenosyl-L-methionine + protein C-terminal S-farnesyl-L-cysteine -> S-adenosyl-L-homocysteine + protein C-terminal S-farnesyl-L-cysteine methyl ester (ras-proteins)
Source tissue: embryo; fibroblast

Stephenson, R.C.; Clarke, S. Identification of a C-terminal protein carboxyl methyltransferase in rat liver membranes utilizing a synthetic farnesyl cysteine-containing peptide substrate (1990), J. Biol. Chem., 265, 16248-16254.
Organisms: Rattus norvegicus
Substrates and products: S-adenosyl-L-methionine + protein C-terminal S-farnesyl-L-cysteine -> S-adenosyl-L-homocysteine + protein C-terminal S-farnesyl-L-cysteine methyl ester (enzyme can methylate both peptides and proteins); S-adenosyl-L-methionine + protein C-terminal S-farnesyl-L-cysteine -> S-adenosyl-L-homocysteine + protein C-terminal S-farnesyl-L-cysteine methyl ester (methyl esterification of proteins containing a C-terminal-CXXX sequence requires not only the removal of the 3 terminal amino acids but the isoprenylation of the sulfhydryl group as well); S-adenosylmethionine + S-decyl-Leu-Ala-Arg-Tyr-Lys-Cys -> S-adenosylhomocysteine + S-decyl-Leu-Ala-Arg-Tyr-Lys-Cys methyl ester; S-adenosylmethionine + S-farnesyl-Leu-Ala-Arg-Tyr-Lys-Cys -> S-adenosylhomocysteine + S-farnesyl-Leu-Ala-Arg-Tyr-Lys-Cys methyl ester; S-adenosylmethionine + S-geranyl-Leu-Ala-Arg-Tyr-Lys-Cys -> S-adenosylhomocysteine + S-geranyl-Leu-Ala-Arg-Tyr-Lys-Cys methyl ester; S-adenosylmethionine + S-geranylgeranyl-Leu-Ala-Arg-Tyr-Lys-Cys -> S-adenosylhomocysteine + S-geranylgeranyl-Leu-Ala-Arg-Tyr-Lys-Cys methyl ester; S-adenosylmethionine + S-octyl-Leu-Ala-Arg-Tyr-Lys-Cys -> S-adenosylhomocysteine + S-octyl-Leu-Ala-Arg-Tyr-Lys-Cys methyl ester; S-adenosylmethionine + S-pentadecyl-Leu-Ala-Arg-Tyr-Lys-Cys -> S-adenosylhomocysteine + S-pentadecyl-Leu-Ala-Arg-Tyr-Lys-Cys methyl ester; S-adenosylmethionine + S-tridecyl-Leu-Ala-Arg-Tyr-Lys-Cys -> S-adenosylhomocysteine + S-tridecyl-Leu-Ala-Arg-Tyr-Lys-Cys methyl ester
Inhibitors (-): S-adenosyl-L-homocysteine
Ki: 0.0092 mM for S-adenosyl-L-homocysteine
KM: 0.0021 mM for S-adenosyl-L-methionine; 0.0022 mM for S-farnesyl-Leu-Ala-Arg-Tyr-Lys-Cys; 0.0109 mM for S-geranylgeranyl-Leu-Ala-Arg-Tyr-Lys-Cys; 0.389 mM for S-geranyl-Leu-Ala-Arg-Tyr-Lys-Cys; 0.48 mM for S-decyl-Leu-Ala-Arg-Tyr-Lys-Cys; 0.64 mM for S-tridecyl-Leu-Ala-Arg-Tyr-Lys-Cys; 1.12 mM for S-pentadecyl-Leu-Ala-Arg-Tyr-Lys-Cys; 1.76 mM for S-octyl-Leu-Ala-Arg-Tyr-Lys-Cys
Localisation: microsome
Source tissue: liver
pH optimum: 7
pH range: 5.6-8.6
Storage: -70°C, 6 months

Hrycyna, C.A.; Sapperstein, S.K.; Clarke, S.; Michaelis, S. The Saccharomyces cerevisiae STE14 gene encodes a methyltransferase that mediates C-terminal methylation of a-factor and RAS proteins (1991), EMBO J., 10, 1699-1709.
Organisms: Saccharomyces cerevisiae
Natural substrates and products: S-adenosyl-L-methionine + protein C-terminal S-farnesyl-L-cysteine -> S-adenosyl-L-homocysteine + protein C-terminal S-farnesyl-L-cysteine methyl ester (a-factor mating pheromone, Ras1 and Ras2 are putative substrates of the enzyme)
Substrates and products: S-adenosyl-L-methionine + protein C-terminal S-farnesyl-L-cysteine -> S-adenosyl-L-homocysteine + protein C-terminal S-farnesyl-L-cysteine methyl ester (ras-proteins); S-adenosyl-L-methionine + protein C-terminal S-farnesyl-L-cysteine -> S-adenosyl-L-homocysteine + protein C-terminal S-farnesyl-L-cysteine methyl ester (a-factor, Ras1 and Ras2); S-adenosylmethionine + S-farnesyl-Leu-Ala-Arg-Tyr-Lys-Cys -> S-adenosylhomocysteine + S-farnesyl-Leu-Ala-Arg-Tyr-Lys-Cys methyl ester
Cloning: expression of TrpE-STE14 methyl transferase fusion protein in Escherichia coli

Hrycyna, C.A.; Clarke, S. Farnesyl cysteine C-terminal methyltransferase activity is dependent upon the STE14 gene product in Saccharomyces cerevisiae (1990), Mol. Cell. Biol., 10, 5071-5076.
Organisms: Saccharomyces cerevisiae
Substrates and products: S-adenosylmethionine + S-farnesyl-Leu-Ala-Arg-Tyr-Lys-Cys -> S-adenosylhomocysteine + S-farnesyl-Leu-Ala-Arg-Tyr-Lys-Cys methyl ester
Localisation: membrane

Volker, C.; Miller, R.A.; McCleary, W.R.; Rao, A.; Poenie, M.; Backer, J.M.; Stock, J.B. Effects of farnesylcysteine analogs on protein carboxyl methylation and signal transduction (1991), J. Biol. Chem., 266, 21515-21522.
Organisms: Rattus norvegicus
Natural substrates and products: S-adenosyl-L-methionine + protein C-terminal S-farnesyl-L-cysteine -> S-adenosyl-L-homocysteine + protein C-terminal S-farnesyl-L-cysteine methyl ester (carboxyl methylation may play a role in the regulation of receptor mediated signal transduction processes in eukaryotic cells)
Substrates and products: S-adenosyl-L-methionine + N-acetyl-S-(E)-geranyl-L-cysteine -> S-adenosyl-L-homocysteine + N-acetyl-S-(E)-geranyl-L-cysteine methyl ester; S-adenosyl-L-methionine + N-acetyl-S-3,3-dimethylalkyl-L-cysteine -> S-adenosyl-L-homocysteine + S-methyl N-acetyl-S-3,3-dimethylalkyl-L-cysteine; S-adenosyl-L-methionine + protein C-terminal S-farnesyl-L-cysteine -> S-adenosyl-L-homocysteine + protein C-terminal S-farnesyl-L-cysteine methyl ester (gamma-subunit of heterotrimeric G-proteins); S-adenosyl-L-methionine + protein C-terminal S-farnesyl-L-cysteine -> S-adenosyl-L-homocysteine + protein C-terminal S-farnesyl-L-cysteine methyl ester (ras-proteins); S-adenosylmethionine + N-acetyl-S-(E,E)-farnesyl-D-cysteine -> S-adenosylhomocysteine + N-acetyl-S-(E,E)-farnesyl-D-cysteine methyl ester; S-adenosylmethionine + N-acetyl-S-(E,E)-farnesyl-L-cysteine -> S-adenosylhomocysteine + N-acetyl-S-(E,E)-farnesyl-L-cysteine methyl ester; S-adenosylmethionine + N-acetyl-S-3,3-dimethylallyl-L-cysteine -> S-adenosylhomocysteine + N-acetyl-S-3,3-dimethylallyl-L-cysteine methyl ester; S-adenosylmethionine + S-farnesyl-Leu-Ala-Arg-Tyr-Lys-Cys -> S-adenosylhomocysteine + S-farnesyl-Leu-Ala-Arg-Tyr-Lys-Cys methyl ester
KM: 0.02 mM for N-acetyl-S-(E,E)-farnesyl-L-cysteine; 0.04 mM for N-acetyl-S-(E,E)-farnesyl-D-cysteine; 1 mM for N-acetyl-S-(E)-geranyl-L-cysteine; 5 mM for N-acetyl-S-3,3-dimethylalkyl-L-cysteine
Localisation: microsome
Source tissue: embryo; fibroblast

Shi, Y.Q.; Rando, R.R. Kinetic mechanism of isoprenylated protein methyltransferase (1992), J. Biol. Chem., 267, 9547-9551.
Organisms: Bos taurus
Reaction and mechanism: S-adenosyl-L-methionine + protein C-terminal S-farnesyl-L-cysteine = S-adenosyl-L-homocysteine + protein C-terminal S-farnesyl-L-cysteine methyl ester (kinetic mechanism)
Substrates and products: S-adenosyl-L-methionine + protein C-terminal S-farnesyl-L-cysteine -> S-adenosyl-L-homocysteine + protein C-terminal S-farnesyl-L-cysteine methyl ester; S-adenosylmethionine + N-acetyl-S-(E,E)-farnesyl-L-cysteine -> S-adenosylhomocysteine + N-acetyl-S-(E,E)-farnesyl-L-cysteine methyl ester; S-adenosylmethionine + S-farnesyl-Leu-Ala-Arg-Tyr-Lys-Cys -> S-adenosylhomocysteine + S-farnesyl-Leu-Ala-Arg-Tyr-Lys-Cys methyl ester
Inhibitors (-): methyl ester of N-acetyl-S-farnesyl-L-cysteine; N-acetyl-S-(E,E)-farnesyl-L-cysteine methyl ester (mixed-type vs. N-acetyl-S-(E,E)-farnesyl-L-cysteine); S-adenosyl-L-homocysteine (competitive vs. S-adenosyl-L-methionine, mixed-type vs. N-acetyl-S-(E,E)-farnesyl-L-cysteine); S-Farnesylthioacetic acid (competitive vs. N-acetyl-S-(E,E)-farnesyl-L-cysteine)
Ki: 0.0012 mM for S-Farnesylthioacetic acid; 0.0019 mM for S-adenosyl-L-homocysteine (vs. S-adenosyl-L-methionine); 0.0033 mM for S-adenosyl-L-homocysteine (vs. N-acetyl-S-(E,E)-farnesyl-L-cysteine); 0.041 mM for N-acetyl-S-(E,E)-farnesyl-L-cysteine methyl ester
KM: 0.02 mM for N-acetyl-S-(E,E)-farnesyl-L-cysteine
Source tissue: retina

Perez-Sala, D.; Gilbert, B.A.; Tan, E.W.; Rando, R.R. Prenylated protein methyltransferases do not distinguish between farnesylated and geranylgeranylated substrates (1992), Biochem. J., 284, 835-840.
Organisms: Bos taurus
Substrates and products: S-adenosyl-L-methionine + N-acetyl-S-geranylgeranyl-L-cysteine -> S-adenosyl-L-homocysteine + N-acetyl-S-geranylgeranyl-L-cysteine methyl ester; S-adenosylmethionine + N-acetyl-S-(E,E)-farnesyl-L-cysteine -> S-adenosylhomocysteine + N-acetyl-S-(E,E)-farnesyl-L-cysteine methyl ester
Inhibitors (-): N-acetyl-S-(E,E)-farnesyl-L-cysteine; N-acetyl-S-(E,E)-geranylgeranyl-L-cysteine; N-acetyl-S-geranylgeranyl-L-cysteine (inhibition of N-acetyl-S-farnesyl-L-cysteine methylation); S-(Geranylgeranyl-2-thio)acetic acid; S-Farnesylthioacetic acid
Ki: 0.0023 mM for N-acetyl-S-(E,E)-geranylgeranyl-L-cysteine (competitive vs. N-acetyl-S-(E,E)-farnesyl-L-cysteine); 0.0026 mM for N-acetyl-S-(E,E)-farnesyl-L-cysteine (competitive vs. N-acetyl-S-(E,E)-geranylgeranyl-L-cysteine); 0.0039 mM for S-(Geranylgeranyl-2-thio)acetic acid (competitive vs. N-acetyl-S-(E,E)-farnesyl-L-cysteine); 0.0046 mM for S-Farnesylthioacetic acid (competitive vs. N-acetyl-S-(E,E)-farnesyl-L-cysteine)
KM: 0.0192 mM for N-acetyl-S-geranylgeranyl-L-cysteine; 0.0223 mM for N-acetyl-S-farnesyl-L-cysteine
Source tissue: retina

Yoo, Y.; Watts, S.; Rechsteiner, M. Ubiquitin-RAS peptide extensions as substrates for farnesyl-protein transferase and carboxymethyltransferase (1992), Biochem. J., 285, 55-60.
Organisms: Oryctolagus cuniculus
Substrates and products: S-adenosyl-L-methionine + protein C-terminal S-farnesyl-L-cysteine -> S-adenosyl-L-homocysteine + protein C-terminal S-farnesyl-L-cysteine methyl ester (fusion protein of heat-inducible ubiquitin and the 11 C-terminal amino acid sequence of Ha-ras protein)
Source tissue: reticulocyte (lysate)
Molecular weight: 180000 Da (gel filtration)
Purification: Q-Sepharose, partially purified

Gingras, D.; Beliveau, R. Cytosolic proteins of 21-23 kDa are methylated by kidney cortex membrane-associated C-terminal carboxyl methyltransferases (1994), Biochim. Biophys. Acta, 1204, 149-156.
Organisms: Rattus norvegicus
Source tissue: kidney cortex

Boivin, D.; Potier, M.; Beliveau, R. Functional size of C-terminal protein carboxyl methyltransferase from kidney basolateral plasma membranes (1994), Biochim. Biophys. Acta, 1207, 114-119.
Organisms: Rattus norvegicus, Saccharomyces cerevisiae
Substrates and products: S-adenosylmethionine + N-acetyl-S-(E,E)-farnesyl-L-cysteine -> S-adenosylhomocysteine + N-acetyl-S-(E,E)-farnesyl-L-cysteine methyl ester [Rattus norvegicus]
KM: 0.0038 mM for S-adenosyl-L-methionine [Rattus norvegicus]; 0.03 mM for N-acetyl-S-(E,E)-farnesyl-L-cysteine [Rattus norvegicus]
Localisation: basolateral plasma membrane [Rattus norvegicus]; membrane [Saccharomyces cerevisiae]
Source tissue: kidney [Rattus norvegicus]
Subunits: monomer (1 * 24000, deduced from nucleotide sequence) [Saccharomyces cerevisiae]; enzyme may be a homotetramer [Rattus norvegicus]
Molecular weight: 24000 Da (radiation inactivation) [Saccharomyces cerevisiae]; 98000 Da (radiation inactivation) [Rattus norvegicus]

Park, S.H.; Lee, H.W. Inhibition of C-terminal O-methyltransferase by a rat liver cytosolic peptide (1994), Arch. Pharm. Res., 17, 354-359.
Organisms: Homo sapiens, Rattus norvegicus
Substrates and products: S-adenosylmethionine + N-acetyl-S-(E,E)-farnesyl-L-cysteine -> S-adenosylhomocysteine + N-acetyl-S-(E,E)-farnesyl-L-cysteine methyl ester [Rattus norvegicus]
Inhibitors (-): 2584 Da liver peptide (0.000071 mM, 50% inhibition) [Rattus norvegicus]
KM: 0.02 mM for N-acetyl-S-(E,E)-farnesyl-L-cysteine [Rattus norvegicus]
Source tissue: brain [Rattus norvegicus]

Klein, Z.; Ben-Baruch, G.; Marciano, D.; Solomon, R.; Altaras, M.; Kloog, Y. Characterization of the prenylated protein methyltransferase in human endometrial carcinoma (1994), Biochim. Biophys. Acta, 1226, 330-336.
Organisms: Homo sapiens
Substrates and products: S-adenosyl-L-methionine + protein C-terminal S-farnesyl-L-cysteine -> S-adenosyl-L-homocysteine + protein C-terminal S-farnesyl-L-cysteine methyl ester (21000-24000 Da GTP-binding proteins)
Inhibitors (-): S-adenosyl-L-homocysteine; S-Farnesylthioacetic acid
Ki: 0.002 mM for S-Farnesylthioacetic acid
KM: 0.018 mM for N-acetyl-S-(E,E)-farnesyl-L-cysteine (enzyme from endometrial carcinoma); 0.02 mM for N-acetyl-S-(E,E)-farnesyl-L-cysteine (enzyme from endometrium)
Localisation: microsome; mitochondrial membrane; nuclear membrane
Source tissue: endometrioid carcinoma cell

Pillinger, M.H.; Volker, C.; Stock, J.B.; Weissmann, G.; Philips, M.R. Characterization of a plasma membrane-associated prenylcysteine-directed a carboxyl methyltransferase in human neutrophils (1994), J. Biol. Chem., 269, 1486-1492.
Organisms: Homo sapiens
Substrates and products: S-adenosyl-L-methionine + N-acetyl-S-geranylgeranyl-L-cysteine -> S-adenosyl-L-homocysteine + N-acetyl-S-geranylgeranyl-L-cysteine methyl ester; S-adenosylmethionine + N-acetyl-S-(E,E)-farnesyl-L-cysteine -> S-adenosylhomocysteine + N-acetyl-S-(E,E)-farnesyl-L-cysteine methyl ester
Activators (+): formyl-methionine-leucine-phenylalanine (stimulation of carboxyl methylation of GTP-binding proteins through a substrate-dependent mechanism)
Inhibitors (-): 5'-deoxymethylthioadenosine; S-adenosyl-L-homocysteine; sinefungin
Ki: 0.00007 mM for sinefungin; 0.00157 mM for S-adenosyl-L-homocysteine; 3.95 mM for 5'-deoxymethylthioadenosine
KM: 0.0013 mM for S-adenosyl-L-methionine; 0.0014 mM for N-acetyl-S-geranylgeranyl-L-cysteine; 0.0116 mM for N-acetyl-S-(E,E)-farnesyl-L-cysteine
Source tissue: blood; neutrophil (light membrane fraction)
Stability: complete loss of activity after exposure to detergent e.g. CHAPS, octyl-beta-glucoside and sodium deoxycholate, activity can be reconstituted by removal of the detergent in the presence of phospholipid

Giner, J.L.; Rando, R.R. Novel methyltransferase activity modifying the carboxy terminal bis(geranylgeranyl)-Cys-Ala-Cys structure of small GTP-binding proteins (1994), Biochemistry, 33, 15116-15123.
Organisms: Bos taurus
Substrates and products: S-adenosyl-L-methionine + N-acetyl-S-geranylgeranyl-L-cysteinyl-L-alanyl-S-geranylgeranyl-L-cysteine -> S-adenosyl-L-homocysteine + N-acetyl-S-geranylgeranyl-L-cysteinyl-L-alanyl-S-geranylgeranyl-L-cysteine methyl ester (no activity with + N-acetyl-S-geranylgeranyl-L-cysteinyl-S-geranylgeranyl-L-cysteine); S-adenosylmethionine + N-acetyl-S-(E,E)-farnesyl-L-cysteine -> S-adenosylhomocysteine + N-acetyl-S-(E,E)-farnesyl-L-cysteine methyl ester
Inhibitors (-): S-adenosyl-L-homocysteine; S-adenosylethionine; S-Farnesylthioacetic acid; sinefungin
Ki: 0.000296 mM for sinefungin (inhibition of N-acetyl-S-geranylgeranyl-L-cysteinyl-L-alanyl-S-geranylgeranyl-L-cysteine); 0.000318 mM for sinefungin (inhibition of N-acetyl-S-(E,E)-farnesyl-L-cysteine methylation); 0.00645 mM for S-adenosylethionine (inhibition of N-acetyl-S-(E,E)-farnesyl-L-cysteine methylation); 0.00658 mM for S-adenosyl-L-homocysteine (inhibition of N-acetyl-S-(E,E)-farnesyl-L-cysteine methylation); 0.0112 mM for S-Farnesylthioacetic acid (inhibition of N-acetyl-S-(E,E)-farnesyl-L-cysteine methylation); 0.0115 mM for S-adenosyl-L-homocysteine (inhibition of N-acetyl-S-geranylgeranyl-L-cysteinyl-L-alanyl-S-geranylgeranyl-L-cysteine); 0.0218 mM for S-adenosylethionine (inhibition of N-acetyl-S-geranylgeranyl-L-cysteinyl-L-alanyl-S-geranylgeranyl-L-cysteine)
KM: 0.0036 mM for S-adenosyl-L-methionine; 0.0565 mM for N-acetyl-S-(E,E)-farnesyl-L-cysteine; 0.594 mM for N-acetyl-S-geranylgeranyl-L-cysteinyl-L-alanyl-S-geranylgeranyl-L-cysteine
Localisation: membrane
Source tissue: brain; heart; intestine; kidney; liver; lung; retina; retinal rod (outer segment); testis

Ma, Y.T.; Shi, Y.Q.; Lim, Y.H.; McGrail, S.H.; Ware, J.A.; Rando, R.R. Mechanistic studies on human platelet isoprenylated protein methyltransferase: farnesylcysteine analogs block platelet aggregation without inhibiting the methyltransferase (1994), Biochemistry, 33, 5414-5420.
Organisms: Homo sapiens
Reaction and mechanism: S-adenosyl-L-methionine + protein C-terminal S-farnesyl-L-cysteine = S-adenosyl-L-homocysteine + protein C-terminal S-farnesyl-L-cysteine methyl ester (ordered bi bi mechanism, S-adenosyl-L-methionine binds first, S-adenosyl-L-homocysteine departs last)
Substrates and products: S-adenosylmethionine + N-((benzoylglycyl)glycyl)-S-farnesyl-L-cysteine -> S-adenosylhomocysteine + N-((benzoylglycyl)glycyl)-S-farnesyl-L-cysteine methyl ester; S-adenosylmethionine + N-(benzoylglycyl)-S-farnesyl-L-cysteine -> S-adenosylhomocysteine + N-(benzoylglycyl)-S-farnesyl-L-cysteine methyl ester; S-adenosylmethionine + N-isobutyryl-S-farnesyl-L-cysteine -> S-adenosylhomocysteine + N-isobutyryl-S-farnesyl-L-cysteine methyl ester; S-adenosylmethionine + N-isovaleryl-S-farnesyl-L-cysteine -> S-adenosylhomocysteine + N-isovaleryl-S-farnesyl-L-cysteine methyl ester
Inhibitors (-): N-acetyl-S-farnesyl-L-cysteine methyl ester; S-adenosyl-L-homocysteine; S-Farnesylthioacetic acid
Ki: 0.00207 mM for N-acetyl-S-farnesyl-L-cysteine methyl ester (mixed-type vs. N-acetyl-S-farnesyl-L-cysteine); 0.00413 mM for S-adenosyl-L-homocysteine (competitive vs. S-adenosyl-L-methionine); 0.0044 mM for S-adenosyl-L-homocysteine (mixed-type vs. N-acetyl-S-farnesyl-L-cysteine); 0.005 mM for N-acetyl-S-farnesyl-L-cysteine methyl ester (competitive vs. S-adenosyl-L-methionine); 0.0137 mM for S-Farnesylthioacetic acid (competitive vs. N-acetyl-S-farnesyl-L-cysteine)
KM: 0.00255 mM for N-(benzoylglycyl)-S-farnesyl-L-cysteine; 0.00255 mM for N-isovaleryl-S-farnesyl-L-cysteine; 0.00295 mM for N-isobutyryl-S-farnesyl-L-cysteine; 0.0105 mM for N-((benzoylglycyl)glycyl)-S-farnesyl-L-cysteine
Localisation: membrane
Source tissue: blood; blood platelet

Park, K.S.; Choi, S.Y.; Park, G.H.; Kim, S. Studies on mammalian brain protein farnesyl-cysteine carboxyl-methyltransferase (1994), Korean J. Biochem., 26, 47-57.
Organisms: Bos taurus, Rattus norvegicus
Substrates and products: S-adenosylmethionine + N-acetyl-S-(E,E)-farnesyl-L-cysteine -> S-adenosylhomocysteine + N-acetyl-S-(E,E)-farnesyl-L-cysteine methyl ester [Bos taurus]
Inhibitors (-): S-adenosyl-L-homocysteine [Bos taurus]
Ki: 1.8 mM for S-adenosyl-L-homocysteine [Bos taurus]
KM: 3.8 mM for S-adenosyl-L-methionine [Bos taurus]; 11.1 mM for N-acetyl-S-(E,E)-farnesyl-L-cysteine [Bos taurus]
Localisation: membrane [Bos taurus]; mitochondrial membrane (22% of the activity) [Bos taurus]; nuclear membrane (48% of the activity) [Bos taurus]
Source tissue: brain [Rattus norvegicus, Bos taurus]
Molecular weight: 86000 Da (PAGE, gel filtration) [Bos taurus]

Li, G.; Kowluru, A.; Metz, S.A. Characterization of prenylcysteine methyltransferase in insulin-secreting cells (1996), Biochem. J., 316, 345-351.
Organisms: Rattus norvegicus
Substrates and products: S-adenosyl-L-methionine + N-acetyl-S-geranylgeranyl-L-cysteine -> S-adenosyl-L-homocysteine + N-acetyl-S-geranylgeranyl-L-cysteine methyl ester; S-adenosylmethionine + N-acetyl-S-(E,E)-farnesyl-L-cysteine -> S-adenosylhomocysteine + N-acetyl-S-(E,E)-farnesyl-L-cysteine methyl ester
Activators (+): no increase in methyltransferase activity in cell-free preparations by guanosine 5'-[gamma-thio]-triphosphate
Inhibitors (-): S-adenosyl-L-homocysteine (0.02 mM, 50% inhibition); sinefungin (0.0009 mM, 50% inhibition)
KM: 0.03 mM for N-acetyl-S-(E,E)-farnesyl-L-cysteine
Localisation: microsome
Source tissue: cell culture (insulin-secreting); pancreas

Boivin, D.; Lin, W.; Beliveau, R. Essential arginine residues in isoprenylcysteine protein carboxyl methyltransferase (1997), Biochem. Cell Biol., 75, 63-69.
Organisms: Rattus norvegicus
Inhibitors (-): 1-ethyl-3-(3-dimethylaminopropyl)carbodiimide (22% inhibition); 4-hydroxyphenylglyoxal (48% inhibition); diethylpyrocarbonate (96% inhibition); iodoacetic acid (16% inhibition); N,N'-dicyclohexylcarbodiimide (76% inhibition); N-bromosuccinimide (56% inhibition in the presence of S-adenosyl-L-homocysteine, 87% inhibition in the absence of S-adenosyl-L-homocysteine); N-ethylmaleimide (2 mM, 94% inhibition after preincubation for 30 min, 45% inhibition in the presence of S-adenosyl-L-homocysteine); Phenylglyoxal (74% inhibition, inhibition increases with the alkanity of the preincubation medium, S-adenosyl-L-methionine protects against inhibition)
Source tissue: kidney (cortex)
pH stability: 5.5-9.5 (stable)

Marciano, D.; Aharonson, Z.; Varsano, T.; Haklai, R.; Kloog, Y. Novel inhibitors of the prenylated protein methyltransferase reveal distinctive structural requirements (1997), Bioorg. Med. Chem. Lett., 7, 1709-1714.
Organisms: Rattus norvegicus
Inhibitors (-): S-farnesyl thiosalicylic acid; S-farnesyl-4-chlorothiosalicylic acid; S-farnesyl-4-fluorothiosalicylic acid; S-farnesyl-5-chlorothiosalicylic acid; S-farnesyl-5-fluorothiosalicylic acid
Ki: 0.0028 mM for S-farnesyl thiosalicylic acid; 0.0063 mM for S-farnesyl-5-fluorothiosalicylic acid; 0.0085 mM for S-farnesyl-5-chlorothiosalicylic acid; 0.023 mM for S-farnesyl-4-fluorothiosalicylic acid; 0.028 mM for S-farnesyl-4-chlorothiosalicylic acid

Crowell, D.N.; Sen, S.E.; Randall, S.K. Prenylcysteine a-carboxyl methyltransferase in suspension-cultured tobacco cells (1998), Plant Physiol., 118, 115-123.
Organisms: Nicotiana tabacum
Substrates and products: S-adenosyl-L-methionine + N-acetyl-S-geranylgeranyl-L-cysteine -> S-adenosyl-L-homocysteine + N-acetyl-S-geranylgeranyl-L-cysteine methyl ester (no activity with N-acetyl-S-trans-geranyl-L-cysteine); S-adenosyl-L-methionine + protein C-terminal S-farnesyl-L-cysteine -> S-adenosyl-L-homocysteine + protein C-terminal S-farnesyl-L-cysteine methyl ester; S-adenosylmethionine + N-acetyl-S-(E,E)-farnesyl-L-cysteine -> S-adenosylhomocysteine + N-acetyl-S-(E,E)-farnesyl-L-cysteine methyl ester
KM: 0.021 mM for N-acetyl-S-geranylgeranyl-L-cysteine; 0.073 mM for N-acetyl-S-(E,E)-farnesyl-L-cysteine
Localisation: membrane
Source tissue: cell suspension culture
pH optimum: 7

Yoo, B.C.; Kang, M.S.; Kim, S.; Lee, Y.S.; Choi, S.Y.; Ryu, C.K.; Park, G.H.; Han, J.S. Partial purification of protein farnesyl cysteine carboxyl methyltransferase from bovine brain (1998), Exp. Mol. Med., 30, 227-234.
Organisms: Bos taurus
Activators (+): guanosine 5'-[gamma-thio]-triphosphate (2 mM, 40fold increase in activity)
Specific activity: 0.000143 µmol/min/mg
Source tissue: brain
Subunits: x * 30000, SDS-PAGE
Molecular weight: 30000 Da (gel filtration, photoaffinity labelling); 86000 Da (non denaturing PAGE)
Purification: acid treatment, DEAE-cellulose, Superose 6, Superdex 75, partially purified

Hong, K.M.; Choi, Y.B.; Hong, J.H.; Chang, H.S.; Rhee, K.I.; Park, H.; Paik, M.K. Cysteine carboxyl O-methylation of human placental 23 kDa protein (1999), Exp. Mol. Med., 31, 30-35.
Organisms: Homo sapiens
Substrates and products: S-adenosyl-L-methionine + protein C-terminal S-farnesyl-L-cysteine -> S-adenosyl-L-homocysteine + protein C-terminal S-farnesyl-L-cysteine methyl ester (methylation of a 23000 Da small G protein is indicated)
Activators (+): guanosine 5'-[gamma-thio]-triphosphate (stimulation of 23000 Da protein methylation)
Inhibitors (-): Mg2+ (inhibition of 23000 Da protein methylation)

Hasne, M.P.; Lawrence, F. Characterization of prenylated protein methyltransferase in Leishmania (1999), Biochem. J., 342, 513-518.
Organisms: Leishmania donovani
Substrates and products: S-adenosyl-L-methionine + N-acetyl-S-geranylgeranyl-L-cysteine -> S-adenosyl-L-homocysteine + N-acetyl-S-geranylgeranyl-L-cysteine methyl ester; S-adenosyl-L-methionine + protein C-terminal S-farnesyl-L-cysteine -> S-adenosyl-L-homocysteine + protein C-terminal S-farnesyl-L-cysteine methyl ester; S-adenosylmethionine + N-acetyl-S-(E,E)-farnesyl-L-cysteine -> S-adenosylhomocysteine + N-acetyl-S-(E,E)-farnesyl-L-cysteine methyl ester
Activators (+): guanosine 5'-[gamma-thio]-triphosphate (stimulation of carboxymethylation of endogenous substrates); no increase in N-acetyl-S-(E,E)-farnesyl-L-cysteine methylation
Inhibitors (-): methylthioadenosine (0.9 mM, 50% inhibition); S-adenosyl-L-homocysteine (0.025 mM; 50% inhibition); S-farnesyl thiosalicylic acid (0.05 mM, 50% inhibition); sinefungin (0.00002 mM; 50% inhibition, competitive vs. S-adenosyl-L-methionine)
KM: 0.00013 mM for S-adenosyl-L-methionine; 0.06 mM for N-acetyl-S-(E,E)-farnesyl-L-cysteine; 0.166 mM for N-acetyl-S-geranylgeranyl-L-cysteine
pH optimum: 6.5-8

De Busser, H.M.; Van Dessel, G.A.F.; Lagrou, A.R. Identification of prenylcysteine carboxymethyltransferase in bovine adrenal chromaffin cells (2000), Int. J. Biochem. Cell Biol., 32, 1007-1016.
Organisms: Bos taurus
Substrates and products: S-adenosyl-L-methionine + N-acetyl-S-geranylgeranyl-L-cysteine -> S-adenosyl-L-homocysteine + N-acetyl-S-geranylgeranyl-L-cysteine methyl ester; S-adenosylmethionine + N-acetyl-S-(E,E)-farnesyl-L-cysteine -> S-adenosylhomocysteine + N-acetyl-S-(E,E)-farnesyl-L-cysteine methyl ester
Metals and ions: Li+ (slight stimulation)
Inhibitors (-): Ca2+ (moderate inhibition); CTAB (0.1%, more than 90% inhibition); Cu2+ (complete inhibition); deoxycholate (0.1%, 51% inhibition); dimethylsulfoxid (more than 4% cause inhibition); Hg2+ (complete inhibition); Mg2+ (moderate inhibition); Mn2+ (moderate inhibition); mono iodoacetate (moderate inhibition); N-ethylmaleimide (moderate inhibition); Nonidet P40 (0.1%, 73% inhibition); S-adenosyl-L-homocysteine (0.005 mM, 50% inhibition); S-Farnesylthioacetic acid (0.048 mM, 50% inhibition); sinefungin (0.0035 mM, 50% inhibition); Triton X-100 (0.1%, 63% inhibition); Tween 80 (0.1%, 33% inhibition); Zn2+ (complete inhibition)
KM: 0.004 mM for S-adenosyl-L-methionine; 0.052 mM for N-acetyl-S-geranylgeranyl-L-cysteine; 0.09 mM for N-acetyl-S-(E,E)-farnesyl-L-cysteine
Localisation: membrane
Source tissue: adrenal gland (adrenal chromaffin cells)
pH range: 7.4-8

Van Dessel, G.A.F.; De Busser, H.M.; Lagrou, A.R. Prenylcysteine carboxymethyltransferase type III activity is decreased in retinoic acid-treated SH-SY5Y neuroblastoma cells (2002), Int. J. Biochem. Cell Biol., 34, 477-486.
Organisms: Homo sapiens
Inhibitors (-): retinoic acid (20% decrease of N-acetyl-S-(E,E)-farnesyl-L-cysteine methylation in cells treated with 0.01 mM retinoic acid); S-adenosyl-L-homocysteine (0.2 mM, 67% inhibition of the endogenous methylation of 21000-25000 Da proteins)
Source tissue: SH-SY5Y cell

Buckner, F.S.; Kateete, D.P.; Lubega, G.W.; Van Voorhis, W.C.; Yokoyama, K. Trypanosoma brucei prenylated-protein carboxyl methyltransferase prefers farnesylated substrates (2002), Biochem. J., 367, 809-816.
Organisms: Mus musculus, Trypanosoma brucei
Substrates and products: S-adenosyl-L-methionine + N-acetyl-S-geranylgeranyl-L-cysteine -> S-adenosyl-L-homocysteine + N-acetyl-S-geranylgeranyl-L-cysteine methyl ester [Mus musculus, Trypanosoma brucei]; S-adenosyl-L-methionine + protein C-terminal S-farnesyl-L-cysteine -> S-adenosyl-L-homocysteine + protein C-terminal S-farnesyl-L-cysteine methyl ester [Mus musculus, Trypanosoma brucei]; S-adenosylmethionine + N-acetyl-S-(E,E)-farnesyl-L-cysteine -> S-adenosylhomocysteine + N-acetyl-S-(E,E)-farnesyl-L-cysteine methyl ester [Mus musculus]; S-adenosylmethionine + N-acetyl-S-(E,E)-farnesyl-L-cysteine -> S-adenosylhomocysteine + N-acetyl-S-(E,E)-farnesyl-L-cysteine methyl ester (recombinant enzyme: 50fold higher activity than with N-acetyl-S-geranylgeranyl-L-cysteine, native enzyme: 40fold higher activity than with N-acetyl-S-geranylgeranyl-L-cysteine) [Trypanosoma brucei]
Inhibitors (-): n-octyl beta-glucoside (0.2%, 55-75% inhibition) [Mus musculus]
KM: 0.00017 mM for N-acetyl-S-(E,E)-farnesyl-L-cysteine (recombinant enzyme) [Trypanosoma brucei]; 0.0014 mM for N-acetyl-S-(E,E)-farnesyl-L-cysteine (native enzyme) [Trypanosoma brucei]; 0.0023 mM for N-acetyl-S-geranylgeranyl-L-cysteine (recombinant enzyme) [Trypanosoma brucei]; 0.004 mM for N-acetyl-S-geranylgeranyl-L-cysteine (native enzyme) [Trypanosoma brucei]; 0.0115 mM for N-acetyl-S-(E,E)-farnesyl-L-cysteine (native enzyme) [Mus musculus]; 0.0116 mM for N-acetyl-S-geranylgeranyl-L-cysteine (native enzyme) [Mus musculus]
Localisation: membrane [Mus musculus]
Source tissue: liver [Mus musculus]
Subunits: x * 28301, deduced from nucleotide sequence [Trypanosoma brucei]
Molecular weight: 28301 Da (x * 28301, deduced from nucleotide sequence) [Trypanosoma brucei]
Cloning: expression in Sf9 cells [Trypanosoma brucei]

Choy, E.; Philips, M. Expression and activity of human prenylcysteine-directed carboxyl methyltransferase (2000), Methods Enzymol., 325, 101-114.
Organisms: Homo sapiens
Source tissue: marrow cell
Cloning: overepression in tissue culture cells

Jitkova, J.; Carrigan, C.N.; Poulter, C.D.; Krylov, S.N. Monitoring the three enzymatic activities involved in posttranslational modifications of Ras proteins (2004), Anal. Chim. Acta, 521, 1-7.
Organisms: Saccharomyces cerevisiae
Natural substrates and products: S-adenosyl-L-methionine + protein C-terminal S-farnesyl-L-cysteine -> S-adenosyl-L-homocysteine + protein C-terminal S-farnesyl-L-cysteine methyl ester (the protein is involved in posttranslational modifications of Ras proteins)
Substrates and products: S-adenosyl-L-methionine + protein C-terminal S-farnesyl-L-cysteine -> S-adenosyl-L-homocysteine + protein C-terminal S-farnesyl-L-cysteine methyl ester
Application: analysis (highly sensitive capillary electrophoresis method for monitoring of the enzymic activity)

Baron, R.A.; Casey, P.J. Analysis of the kinetic mechanism of recombinant human isoprenylcysteine carboxylmethyltransferase (Icmt) (2004), BMC Biochem., 5, 19.
Organisms: Homo sapiens
Substrates and products: S-adenosyl-L-methionine + N-biotinyl-S-farnesyl-L-cysteine -> S-adenosyl-L-homocysteine + N-biotinyl-S-farnesyl-L-cysteine methyl ester (product: S-adenosyl-L-homocysteine is the final product released)
Inhibitors (-): N-acetyl-S-farnesyl-L-cysteine methylester (noncompetitive inhibition with respect to biotin-S-farnesyl-L-cysteine, mixed type inhibition with respect to S-adenosyl-L-methionine); S-adenosyl-L-homocysteine (competitive inhibitor with respect to S-adenosyl-L-methionine); S-Farnesylthioacetic acid (dead-end inhibitor)
Ki: 0.00117 mM for S-Farnesylthioacetic acid; 0.0021 mM for N-acetyl-S-farnesyl-L-cysteine methyl ester (with respect to biotin-S-farnesyl-L-cysteine); 0.00243 mM for N-acetyl-S-farnesyl-L-cysteine methyl ester (with respect to S-adenosyl-L-methionine); 0.00354 mM for S-adenosyl-L-homocysteine (with respect to S-adenosyl-L-methionine); 0.00359 mM for S-adenosyl-L-homocysteine (with respect to biotin-S-farnesyl-L-cysteine)
KM: 0.0021 mM for biotin-S-farnesyl-L-cysteine; 0.0078 mM for S-adenosyl-L-methionine

Enzyme: EC 2.1.1.100: protein-S-isoprenylcysteine O-methyltransferase.
Class: Transferases > Transferring one-carbon groups > Methyltransferases
Synonyms: farnesyl cysteine C-terminal methyltransferase, farnesyl-protein carboxymethyltransferase, farnesylated protein C-terminal O-methyltransferase, Icmt, isoprenylated protein methyltransferase, isoprenylcysteine carboxyl methyltransferase, isoprenylcysteine carboxylmethyltransferase, isoprenylcysteine carboxylmethyltransferase Ste14p, isoprenylcysteine methylesterase, methyltransferase, protein C-terminal farnesylcysteine O-, prenylated protein methyltransferase, protein S-farnesylcysteine C-terminal methyltransferase, S-farnesylcysteine methyltransferase, STE14A, STE14B, Ste14p
KEGG pathways: Biosynthesis of secondary metabolites; Terpenoid backbone biosynthesis
Park 1994b, Protein: activity increases during development [Rattus norvegicus]
Baron 2004, Names used: Icmt; isoprenylcysteine carboxylmethyltransferase